Relations of Homo sapiens LIMD1-AS1 in Comparative Toxicogenomics Database, through Pathway Commons

LIMD1-AS1 is affected by 17beta-estradiol [PMID 31614463]; DDT [PMID 25014179].